Pathway figure: Metabolic pathway of nerol and its relevant regulatory proteins in GXDK6
Paper: Whole genome sequencing and metabolomics analyses reveal the biosynthesis of nerol in a multi-stress-tolerant Meyerozyma guilliermondii GXDK6. Xueyan Mo, et al. Microb Cell Fact. 2021;20:4. PMC7789178, F5

Caption: The metabolic pathway of nerol and its relevant regulatory proteins in GXDK6. a Metabolic pathway of nerol; b Geranyl diphosphatase; c Monoterpenyl diphosphatase; d Geraniol isomerase; e Geraniol 8-hydroxyase; f Alcohol dehydrogenase; g Geraniol dehydrogenase
